Pregnane X receptor
Class: nuclear hormone receptor
Family: 1I. Vitamin D receptor-like receptors
Genes: human NR1I2; mouse Nr1i2; rat Nr1i2

Ligands:
Endogenous: 17β-estradiol (agonist, selective; human; PMID 10628745)
Endogenous: 3-keto-lithocholic acid (agonist; pEC50 4.8; human; PMID 11248085)
Endogenous: lithocholic acid (agonist; pEC50 5.0; human; PMID 11248085)
Approved drug: clotrimazole (agonist; human; PMID 9770465)
Approved drug: dexamethasone (agonist; pEC50 6.1; mouse; PMID 9489701)
Approved drug: lovastatin (agonist, full agonist, selective; pEC50 5.3-6.0; human; PMID 9727070)
Approved drug: mifepristone (agonist; pEC50 5.0; human; PMID 9727070)
Approved drug: nifedipine (agonist; human; PMID 9770465)
Approved drug: paclitaxel (agonist; pEC50 5.3; human; PMID 11329060)
Approved drug: phenobarbital (agonist; human; PMID 9727070)
Approved drug: rifampicin (agonist, selective; pEC50 5.5-6.0; human; PMID 9784494, 9727070)
Approved drug: trabectedin (antagonist; pIC50 8.5; mouse; PMID 11329060)
(+)-S20 (agonist; pEC50 6.4; human; PMID 15872116)
5β-cholestane-3α,7α,12α-triol (agonist; pEC50 5.3; human; PMID 12509506)
5β-cholestane-3α,7α,12α-triol (agonist; pEC50 5.5; mouse; PMID 12569201)
5β-pregnane-3,20-dione (agonist, selective; pIC50 6.4; human; PMID 10628745)
S20 (agonist; pEC50 5.7; human; PMID 15872116)
SR12813 (agonist; pEC50 6.7; human; PMID 10628745)
garcinoic acid (agonist; pKd 6.5; human; PMID 32160459)
garcinoic acid (agonist, selective; pEC50 5.9; human; PMID 32160459)
hyperforin (agonist, selective; pEC50 7.6; human; PMID 10852961, 10974665)
pregnenolone-16α-carbonitrile (agonist; pEC50 6.5; mouse; PMID 9489701)
schisandrin A (agonist; pEC50 5.9; mouse; PMID 16267138)
schisandrin A (agonist; pEC50 5.7; human; PMID 16267138)
vitamin K2 (agonist; mouse; PMID 12920130)